The Cation Diffusion Facilitator (CDF) Family (TC 2.A.4)
========================================================

Transporter Classification Database family. Class 2: Electrochemical Potential-driven Transporters; subclass 2.A: Porters (uniporters, symporters, antiporters). Superfamily: Cation Diffusion Facilitator (CDF) Superfamily.

The CDF (ZnT) family is a ubiquitous family, members of which are found in bacteria, archaea and eukaryotes (Paulsen and Saier, 1997). They transport heavy metals including cobalt, cadmium, iron, zinc and possibly nickel, copper and mercuric ions. There are 9 mammalian paralogues, ZnT1 - 8 and 10 (Cousins et al., 2006; Kambe 2012). Most members of the CDF family possess six putative transmembrane spanners with N- and C-termini on the cytoplasmic side of the membrane, but MSC2 of S. cerevisiae (TC #2.A.4.4.1) and Znt5 and hZTL1 (2.A.4.4.3) of H. sapiens exhibit 15 and 12 putative TMSs, respectively (Cragg et al., 2002). The homologs of this family exhibit an unusual degree of sequence divergence and size variation (300-750 residues). Eukaryotic proteins exhibit differences in cell localization. Some catalyze heavy metal uptake from the cytoplasm into various intracellular eukaryotic organelles (ZnT2-7) while others (e.g., ZnT1) catalyze efflux from the cytoplasm across the plasma membrane into the extracellular medium. Thus, some are found in plasma membranes while others are in organellar membranes such as vacuoles of plants and yeast and the golgi of animals (Chao and Fu, 2004b; Haney et al., 2005; MacDiarmid et al., 2003). They catalyze cation:proton antiport, have a single essential zinc-binding site within the transmembrane domains of each monomer within the dimer, and have a binuclear zinc-sensing and binding site in the cytoplamsic C-terminal region (Kambe 2012). Most CDF proteins contain two domains, the cation transporting transmembrane domain and the regulatory cytoplasmic C-terminal domain (CTD) (Barber-Zucker et al. 2016). Mutation of the CTD fold is critical for CDF proteins' proper function, supporting a role of the CDF cytoplasmic domain as a CDF regulatory element (Barber-Zucker et al. 2016). CDF or ZnT zinc transporters include ten family members in mammals such as Homo sapiens. They show a unique architecture characterized by a Y-shaped conformation and a large cytoplasmic domain (Bin et al. 2018). There are 10 ZnT (CDF) and 15 Zip (TC#2.A.5) transporters in humans. They appear to play opposite roles in cellular zinc homeostasis. CDF transporters reduce intracellular zinc availability by promoting zinc efflux from cells or into intracellular vesicles, while Zip transporters increase intracellular zinc availability by promoting extracellular zinc uptake and, perhaps, vesicular zinc release into the cytoplasm. Both the ZnT and Zip transporter families exhibit unique tissue-specific expression, differential responsiveness to dietary zinc deficiency and excess, and differential responsiveness to physiologic stimuli via hormones and cytokines (Liuzzi and Cousins 2004).

Montanini et al (2007) have conducted phylogenetic analysis of CDF family members. Their analysis revealed three major and two minor phylogenetic groups. They suggest that the three major groups segregated according to metal ion specificity: (1) Mn2+ , (2) Fe2+ and Zn2+ as well as other metal ions, and (3) Zn2+ plus other metals, but not Iron. CDF proteins have 6 TMSs with three 2 TMSs repeats. They are related to CRAC Ca2+ channels (TC#1.A.52) which has 4 TMSs (Matias et al., 2010). Members of this family have the YiiP fold (Ferrada and Superti-Furga 2022). In eucalyptus, there are many CDF metal-tolerance proteins that antiport Me2+ in vacuoles, H+ and K+, and these antiporters protect against Mn2+, Zn2+, Cd2+ and Cu2+ (Shirazi et al. 2023).

At least two metal binding sites have been identified in the E. coli paralogue, YiiP (TC #2.A.4.1.5), and one plays a role in H+ binding as well (Chao and Fu, 2004b). The two Zn2+/Cd2+ binding sites consist of two interacting conserved aspartyl residues (Asp-157 and Asp-49), both in 2 fold symmetry-related TMS 5 and TMS 2, respectively, at the dimer interface of the homodimer (Wei and Fu, 2006). The (Asp-49 and Asp-157) may form a bimetal binding center. Two bound Cd2+ were transported cooperatively with sigmoidal dependency on the Cd2+ concentration. A translocation pathway for metal ions at the dimer interface has been proposed (Wei and Fu, 2006). CDF family members may generally be homodimeric (Haney et al., 2005; Wei et al., 2004). ZNT sequences include a cytosolic His-rich loop between TMSs IV and V and histidyl residues in the cytosolic N-terminus, but neither is required for transport activity (Fukue et al. 2018).

Lu and Fu (2007) have reported the x-ray structure of YiiP of E. coli (2.A.4.7.1) in complex with zinc at 3.8 angstrom resolution. YiiP is a homodimer held together in a parallel orientation through four Zn2+ ions at the interface of the cytoplasmic domains. The two transmembrane domains swing out to yield a Y-shaped structure. In each protomer, the cytoplasmic domain adopts a metallochaperone-like protein fold. The transmembrane domain features a bundle of six transmembrane helices and a tetrahedral Zn2+ binding site located in a cavity that is open to both the membrane outer leaflet and the periplasm. The structural bases for zinc transport through ZIP and ZnT porters, including the molecular mechanisms of zinc binding and transport, have been reviewed (Yin et al. 2022).

Coudray et al. (2013) used cryoelectron microscopy to determine a 13-Å resolution structure of a YiiP homolog from Shewanella oneidensis within a lipid bilayer in the absence of Zn2+. Starting from the X-ray structure in the presence of Zn2+, they used molecular dynamic flexible fitting to build a model. Comparison of the structures suggested a conformational change that involves pivoting of a transmembrane, four-helix bundle (M1, M2, M4, and M5) relative to the M3-M6 helix pair. Although accessibility of transport sites in the X-ray model indicates that it represents an outward-facing state, their model was consistent with an inward-facing state, suggesting that the conformational change is relevant to the alternating access mechanism for transport. They speculated that the dimer may coordinate rearrangement of the transmembrane helices,

Involved in metal tolerance/resistance by efflux, most CDF proteins share a two-modular architecture consisting of a transmembrane domain (TMD) and a C-terminal domain (CTD) that protrudes into the cytoplasm. A Zn2+ and Cd2+ CDF transporter from the marine bacterium, Maricaulis maris, that does not possess the CTD is a member of a new, CTD-lacking subfamily of CDFs. TMEM163 proteins are members of the CDF family (see 2.A.4.8.3 (Styrpejko and Cuajungco 2021)). Wheat (Triticum urartu) has nine CDF porters, three Zn-CDFs, two Fe/Zn-CDFs, and four Mn-CDFs (Wang et al. 2021).

The generalized transport reaction for CDF family members is:

Me2+ (in) H+ (out) ± K+ (out) → Me2+ (out) H+ (in) ± K+ (in)